EC 3.5.1.B13: 4-deoxy-4-formamido-L-arabinose-phosphoundecaprenol deformylase (BRENDA)
Reaction: 4-deoxy-4-formamido-beta-L-arabinopyranosyl undecaprenyl phosphate + H2O = 4-amino-4-deoxy-alpha-L-arabinose-undecaprenyl phosphate + formate
Class: Hydrolases > Acting on carbon-nitrogen bonds, other than peptide bonds > In linear amides
Synonyms: polymyxin resistance protein pmrJ, undecaprenyl-phosphate-alpha-L-Ara4FN deformylase

Protein:
- Escherichia coli [Breazeale 2005]

Natural substrates and products:
- 4-deoxy-4-formamido-beta-L-arabinopyranosyl undecaprenyl phosphate + H2O -> 4-amino-4-deoxy-alpha-L-arabinose-undecaprenyl phosphate + formate (because the L-Ara4N unit attached to lipid A is not derivatized with a formyl group, the existence of a deformylase, acting later in the pathway, is postulated. The requirement of the ArnA formyltransferase reaction for the maintenance of polymyxin resistance suggests that an as yet unidentified deformylase must also exist, since neither L-Ara4N-modified lipid A nor the L-Ara4N donor, undecaprenyl phosphate-L-Ara4N, is formylated when isolated from polymyxin resistant cells); Escherichia coli [Breazeale 2005]

Substrates and products:
- 4-deoxy-4-formamido-beta-L-arabinopyranosyl undecaprenyl phosphate + H2O -> 4-amino-4-deoxy-alpha-L-arabinose-undecaprenyl phosphate + formate; Escherichia coli [Breazeale 2005]

Names used:
- polymyxin resistance protein pmrJ; Escherichia coli [Breazeale 2005]
- undecaprenyl-phosphate-alpha-L-Ara4FN deformylase; Escherichia coli [Breazeale 2005]

References:
[Breazeale 2005] Breazeale, S.D.; Ribeiro, A.A.; McClerren, A.L.; Raetz, C.R. A formyltransferase required for polymyxin resistance in Escherichia coli and the modification of lipid A with 4-Amino-4-deoxy-L-arabinose. Identification and function oF UDP-4-deoxy-4-formamido-L-arabinose (2005), J. Biol. Chem., 280, 14154-14167.